A human disease entry

## Genes
* CPS1 (carbamoyl-phosphate synthase 1)

## Pathways
* Arginine biosynthesis (hsa00220)

## Networks
* Urea cycle (nt06010)

## Drugs
* Sodium phenylbutyrate

This disease is Carbamoyl phosphate synthetase I deficiency.
KEGG disease H00164
Category: Inherited metabolic disorder

Carbamoylphosphate synthetase I deficiency is a urea-cycle disorder characterized by hyperammonemia.

## Parent group
* Primary hyperammonemia (Urea cycle disorders)

## Classification
* Human diseases in ICD-11 classification > 05 Endocrine, nutritional or metabolic diseases > Metabolic disorders > Inborn errors of metabolism > 5C50  Inborn errors of amino acid or other organic acid metabolism
* Pathway-based classification of diseases > Amino acid metabolism > nt06010  Urea cycle

## Cross-references
* ICD-11: 5C50.A1
* MeSH: D020165
* OMIM: 237300

## References
* Kurokawa K et al. Molecular and clinical analyses of Japanese patients with carbamoylphosphate synthetase 1 (CPS1) deficiency. J Hum Genet 52:349-54 (2007) doi:10.1007/s10038-007-0122-9
* Finckh U et al. Prenatal diagnosis of carbamoyl phosphate synthetase I deficiency by identification of a missense mutation in CPS1. PMID:9711878
